Pathway figure: MTHFR SNPs (Methyl Tetrahydrofolate Reductase, Single Nucleotide Polymorphisms) C677T and A1298C Prevalence and Serum Homocysteine Levels in >2100 Hypofertile Caucasian Male Patients
Paper: MTHFR SNPs (Methyl Tetrahydrofolate Reductase, Single Nucleotide Polymorphisms) C677T and A1298C Prevalence and Serum Homocysteine Levels in >2100 Hypofertile Caucasian Male Patients. Arthur Clément, et al. Biomolecules. 2022 Aug;12(8):1086. PMC9405832, F1
Automatic matches of the figure's words to Homo sapiens gene names (unchecked): CBS, MTHFR, HLA-DRB1, DHFR

Caption: Interrelations between the one carbon cycle (methionine cycle) and the folates cycle. B6: vitamin B6, B12: vitamin B12, DHFR: dihydrofolate reductase, CBS, cystathionine beta synthase pathway, MS: methionine synthase, MTHFR: methylene tetrahydrofolate reductase, THF: tetrahydrofolate. SAH: S adenosylhomocysteine, SAM: S adenosyl methionine, CpG: cytosine phosphate guanine, Zn: zinc.
